Reaction: formaldehyde + NAD(P) + 7-methylxanthine + H2O = NAD(P)H + O2 + 1,7-dimethylxanthine
Not balanced or not checked.

The same reaction in each source database:
- MetaCyc: paraxanthine + NAD(P)H + dioxygen + H+ => 7-methylxanthine + NAD(P)+ + formaldehyde + H2O
- ModelSEED: O2 + H+ + Paraxanthine + NADH-P-OR-NOP = H2O + Formaldehyde + 7-Methylxanthine + NAD-P-OR-NOP

Names: paraxanthine N1-demethylase (NADH); methylxanthine N(1)-demethylase
EC numbers: 1.14.13.178 (methylxanthine N(1)-demethylase)
Source identifiers: MetaCyc RXN-11517, ModelSEED rxn44936
MetaNetX MNXR116983
